Pathway figure: Intratumoural heterogeneity informs intertumoural heterogeneity
Paper: Molecular diversity in isocitrate dehydrogenase-wild-type glioblastoma. Jawad Fares, et al. Brain Commun. 2024;6(2). PMC11032202, F6
Text mining of the figure suggests these Homo sapiens genes: HIF1A, VHL, NLGN3

Caption: Intratumoural heterogeneity informs intertumoural heterogeneity. (Upper left) The presence of cytotoxic and effector immune cells leads to better immune responses against glioblastoma. In contrast, the abundance of tumour-associated immune cells leads to immunosuppression and increased gliomagenesis. (Upper right) Release of NLGN3 by neurons and glutamate and dopamine in the neuron-tumour synapses leads to calcium influx into the glioma cell, activating signalling pathways that promote glioma progression and invasiveness. Glioma cells can release TSP-1 that enhances neuronal–tumoural interactions and enforces pro-tumoural signalling. Influx of Cl− through GABAergic channels into the glioma cell inhibits progression. (Bottom) In well perfused tumour parts, oxygenation promotes HIF1A degradation. As the glioma proliferates, it outgrows its vascularization and releases pro-coagulation factors that lead to microvascular thrombosis. This causes hypoxia and the release of HIF1A, which triggers angiogenesis and increases tumoural perfusion. Tumour cells in perinecrotic areas invade areas with better perfusion, increasing invasiveness of glioma and decreasing survival. NKT1 (natural killer T cell type 1), M1 (type 1 macrophage), N1 (neutrophil type 1), DC (dendritic cell), Th1 (type 1 T helper cell), NK1 (natural killer cell type 1), N2 (neutrophil type 2), Treg (regulatory T cell), M2 (type 2 macrophage), MDSC (myeloid-derived suppressor cell), Th2 (type 2 T helper cell), NK2 (natural killer cell type 2), VHL (Von Hippel-Lindau) and VEGF (vascular endothelial growth factor)
